PinX1 serves as a potential prognostic indicator for clear cell renal cell carcinoma and inhibits its invasion and metastasis by suppressing MMP-2 via NFKB-dependent transcription
PinX1 serves as a potential prognostic indicator for clear cell renal cell carcinoma and inhibits its invasion and metastasis by suppressing MMP-2 via NF-κB-dependent transcription. Hai-Long Li, et al. Oncotarget. 2015 Aug 28;6(25):21406-21420. PMC4673274, F6

We presume that PinX1 can inhibit the expression of MMP-2 owing to the suppression of transcriptional activity of NF-κB proteins by direct protein-protein interaction with its G-patch domain.

Candidate Homo sapiens genes, from OCR of the figure and alias matching: PINX1, NFKB1, MMP2
